Reaction: dTDP-beta-L-rhamnose + beta-D-Glc-(1->6)-alpha-D-Glc-(1->4)-beta-D-GlcA-(1->2)-alpha-D-Man-(1->3)-beta-D-Glc-(1->4)-alpha-Glc-PP-Und = L-Rha-beta-(1,6)-Glc-beta-(1,6)-Glc-alpha-(1,4)-GlcA-beta-(1,2)-D-Man-alpha-(1,3)-D-Glc-beta-(1,4)-Glc-alpha-PP-Und + dTDP + H(+)
Mass and charge balanced.

The same reaction in each source database:
- MetaCyc: beta-D-Glc-(1->6)-alpha-D-Glc-(1->4)-beta-D-GlcA-(1->2)-alpha-D-Man-(1->3)-beta-D-Glc-(1->4)-alpha-Glc-PP-Und + dTDP-beta-L-rhamnose => L-Rha-beta-(1,6)-Glc-beta-(1,6)-Glc-alpha-(1,4)-GlcA-beta-(1,2)-D-Man-alpha-(1,3)-D-Glc-beta-(1,4)-Glc-alpha-PP-Und + dTDP + H+
- ModelSEED: dTDP-rhamnose + Glc-beta-(1,6)-Glc-alpha-(1,4)-GlcA-beta-(1,2)-D-Man-alpha-(1,3)-D-Glc-beta-(1,4)-Glc-alpha-1-diphosphoundecaprenol = dTDP + L-Rha-beta-(1,6)-Glc-beta-(1,6)-Glc-alpha-(1,4)-GlcA-beta-(1,2)-D-Man-alpha-(1,3)-D-Glc-beta-(1,4)-Glc-alpha-1-diphosphoundecaprenol

Names: beta-D-glucosyl-(1,6)-alpha-D-glucosyl-(1,2)-beta-D-glucoronate-(1,2)-alpha-D-mannosyl-(1,3)-beta-D-glucosyl-(1,4)-alpha-D-glucosyl-diphosphoundecaprenol rhamnosyltransferase; RXN-11807.c

Source identifiers: MetaCyc RXN-11807, ModelSEED rxn22158
MetaNetX MNXR117169
